# Brain-specific SWI/SNF ATP-dependent chromatin remodeling complex, ARID1A-SMARCA2 variant
Organism: Homo sapiens
Complex Portal accession: CPX-1203
Also called: brain-specific BAF ATP-dependent chromatin remodeling complex; brain-specific SWI/SNF ATP-dependent chromatin remodelling complex; brain-specific Brahma complex; brain-specific SWI/SNF complex; brain-specific SWItch/Sucrose Non-Fermentable complex; brain-specific BAF complex; brain-specific BRG1-associated factors complex; brain-specific BRM-associated factors complex; brain-specific mSWI/SNF complex; bBAF complex

An ATP-dependent chromatin remodeling complex which is recruited to tissue- and lineage-specific promoters and enhancers of target genes and then alters chromatin structure. The precise process is undefined but the complex appears to reduce the superhelicity of the promoter region DNA around nucleosomes and may produce short DNA loops that are detached from the the nucleosomes, enabling access to the promoter region for a range of transcription factors and the pre-initiation complex (PIC). The complex also plays a role in double-strand break and nucleotide excision repair mechanisms and in the decatenation of newly replicated sister chromatids, a requirement for proper chromosome segregation during mitosis. Also targeted to chromatin by phosphatidylinositol-4,5-bisphosphate which promotes the complex binding to actin filaments. The complex additionally interacts with a range of nuclear receptors and the vitamin D receptor (VDR, P11473) via SMARCD subunits. Regulates cell differentiation specifically in post-mitotic brain tissue. In this variant of the complex transcriptional repression is probably driven by the presence of the ARID1A subunit. The SWI/SNF complexes have been reported as consisting of 8 to 14 subunits. It is likely that the two ATPases, SMARCA2/BRM (this complex) and SMARCA4/BRG1 (CPX-1219) do not co-occur in the same complex. In contrast to the neuron-specific SWI/SNF complex the brain-specific SWI/SNF complex misses core subunit SMARCC1 (Q92922) and alternative subunits ACTL6A (O96019), SMARCD1 (Q96GM5) or SMARCD3 (Q6STE5). May contain pBAF-specific subunit PBRM1 (BAF180, Q86U86). Mutations in several subunits affect tissue and developmental processes such as nervous system and cardiac development and maintenance of pluripotency resulting in tumorigenesis or the development of intellectual disorders.

Properties: MW approximately 2 MDa. May contain 2 instances of each subunit as calculated total MW for all subunits is approximately 1 MDa. While the complex is recruited to chromatin by lineage-specific transcription factors it also binds directly to the DNA via several of its subunits, such as ARID1A, SMARCB1 and SMARCE1. SMARCE1 also has DNA binding-bending activity.

Gene Ontology: regulation of G1/S transition of mitotic cell cycle (GO:2000045); positive regulation of double-strand break repair (GO:2000781); regulation of nucleotide-excision repair (GO:2000819); bBAF complex (GO:0140092); chromatin remodeling (GO:0006338); double-stranded DNA binding (GO:0003690); ATPase activity (GO:0016887); chromatin (GO:0000785); regulation of mitotic metaphase/anaphase transition (GO:0030071); ATP binding (GO:0005524); DNA binding, bending (GO:0008301); phosphatidylinositol-4,5-bisphosphate binding (GO:0005546); positive regulation of cell differentiation (GO:0045597); regulation of transcription from RNA polymerase II promoter (GO:0006357); regulation of G0 to G1 transition (GO:0070316); ATPase-dependent chromatin remodeler activity (GO:0140658)

Components:
1. ARID1A (AT-rich interactive domain-containing protein 1A, UniProt O14497)
2. ACTL6B (Actin-like protein 6B, UniProt O94805)
3. SMARCA2 (SWI/SNF-related matrix-associated actin-dependent regulator of chromatin subfamily A member 2, UniProt P51531)
4. ACTB (Actin, cytoplasmic 1, UniProt P60709)
5. SMARCB1 (SWI/SNF-related matrix-associated actin-dependent regulator of chromatin subfamily B member 1, UniProt Q12824)
6. SMARCC2 (SWI/SNF complex subunit SMARCC2, UniProt Q8TAQ2)
7. SMARCD2 (SWI/SNF-related matrix-associated actin-dependent regulator of chromatin subfamily D member 2, UniProt Q92925)
8. SMARCE1 (SWI/SNF-related matrix-associated actin-dependent regulator of chromatin subfamily E member 1, UniProt Q969G3)

Disease: Coffin-Siris syndrome (CSS) [MONDO:0015452]: a rare congenital multi-systemic genetic disorder characterized by aplasia or hypoplasia of the distal phalanx or nail of the fifth digit, developmental delay, intellectual disability, coarse facial features, and other variable clinical manifestations.; Intellectual disability-sparse hair-brachydactyly syndrome [MONDO:0011053]: a very rare condition of unknown etiology consisting of short stature, hypotrichosis, brachydactyly with cone-shaped epiphyses, epilepsy and severe mental delay. After the initial delineation of this syndrome by Nicolaides and Baraitser in 1993, only five more patients were published in the literature up to now.; Cancer [MONDO:0004992]: a variety of mutations in several subunits can cause a wide range of cancers. Mutations in the BGM homologue BRG1 (P51532) are particularly linked to tumorigenesis.
EC: 3.6.4
Evidence: biological system reconstruction evidence based on inference from background scientific knowledge used in manual assertion (ECO:0005547)
References: PMID 11790558, PMID 18809673, PMID 23644491, PMID 11073988, PMID 9843504, PMID 28408647, PMID 10884406, PMID 9845365, PMID 12620226